yrkO->yrkN operon
Bacillus subtilis 168, SubtiWiki

Genes in order:
1. yrkO (BSU_26440): unknown
2. yrkN (BSU_26450): unknown

Activated by: yrkP
